clavulanate biosynthesis

8 reactions in ModelSEED biochemistry, ordered through shared intermediates.

1. R05465 (rxn03762): L-Arginine + Glyceraldehyde3-phosphate => Phosphate + H+ + L-N2-(2-Carboxyethyl)arginine. EC 2.5.1.66
2. L-N2-(2-carboxyethyl)arginine cyclo-ligase (AMP-forming) (rxn03764): ATP + L-N2-(2-Carboxyethyl)arginine => PPi + AMP + H+ + Deoxyamidinoproclavaminate. EC 6.3.3.4
3. deoxyamidinoproclavaminate,2-oxoglutarate:oxygen oxidoreductase (3-hydroxylating) (rxn03763): O2 + 2-Oxoglutarate + Deoxyamidinoproclavaminate => CO2 + Succinate + Amidinoproclavaminate. EC 1.14.11.21
4. amidinoproclavaminate amidinohydrolase (rxn03658): H2O + Amidinoproclavaminate => Urea + Proclavaminate. EC 3.5.3.22
5. proclavaminate,2-oxoglutarate:oxygen oxidoreductase (cyclyzing) (rxn03765): O2 + 2-Oxoglutarate + Proclavaminate => H2O + CO2 + Succinate + Dihydroclavaminate. EC 1.14.11.21
6. dihydroclavaminate,2-oxoglutarate:oxygen oxidoreductase (desaturating) (rxn03766): O2 + 2-Oxoglutarate + Dihydroclavaminate => H2O + CO2 + Succinate + Clavaminate. EC 1.14.11.21
7. RXN-8892.c (rxn25217): Clavaminate => (3R,5R)-clavaldehyde
8. RXN-8893.c (rxn25218): NADPH + H+ + (3R,5R)-clavaldehyde <=> NADP + Clavulanate. dG'0 -6.9 +/- 0.3 kcal/mol (eQuilibrator)

Classes: Antibiotic Biosynthesis; Secondary Metabolite Biosynthesis